Up Regulation, Acetyl-CoA carboxylase-1 (ACC-1)
Key event 470, AOP-Wiki

Level of organisation: Molecular
Cell type: eukaryotic cell
Component: process acetyl-CoA carboxylase activity (GO:0003989), object acetyl-CoA carboxylase 1 (PR:000003596), action increased
Upstream events: Activation, LXR
Downstream events: Increased, De Novo FA synthesis

Part of:
- NR1I3 (CAR) suppression leading to hepatic steatosis (AOP 58, as key event)